Organism: Homo sapiens

## Subunits
Mitogen-activated protein kinase kinase kinase 7 (MAP3K7, UniProt O43318), EC 2.7.11.25. Serine/threonine kinase which acts as an essential component of the MAP kinase signal transduction pathway. Plays an important role in the cascades of cellular responses evoked by changes in the environment. Mediates signal transduction of TRAF6, various cytokines including interleukin-1 (IL-1), transforming growth factor-beta (TGFB), TGFB-related factors like BMP2 and BMP4, toll-like receptors (TLR), tumor necrosis factor receptor CD40 and B-cell receptor (BCR). Ceramides are also able to activate MAP3K7/TAK1. Once activated, acts as an upstream activator of the MKK/JNK signal transduction cascade and the p38 MAPK signal transduction cascade through the phosphorylation and activation of several MAP kinase kinases like MAP2K1/MEK1, MAP2K3/MKK3, MAP2K6/MKK6 and MAP2K7/MKK7. These MAP2Ks in turn activate p38 MAPKs, c-jun N-terminal kinases (JNKs) and I-kappa-B kinase complex (IKK). Both p38 MAPK and JNK pathways control the transcription factors activator protein-1 (AP-1), while nuclear factor-kappa B is activated by IKK. MAP3K7 activates also IKBKB and MAPK8/JNK1 in response to TRAF6 signaling and mediates BMP2-induced apoptosis. In osmotic stress signaling, plays a major role in the activation of MAPK8/JNK1, but not that of NF-kappa-B. Promotes TRIM5 capsid-specific restriction activity.
Serine/threonine-protein kinase NLK (NLK, UniProt Q9UBE8), EC 2.7.11.24. Role in cell fate determination, required for differentiation of bone marrow stromal cells. Acts downstream of MAP3K7 and HIPK2 to negatively regulate the canonical Wnt/beta- catenin signaling pathway and the phosphorylation and destruction of the MYB transcription factor. May suppress a wide range of transcription factors by phosphorylation of the coactivator, CREBBP. Involved in TGFbeta-mediated mesoderm induction, acting downstream of MAP3K7/TAK1 to phosphorylate STAT3
Signal transducer and activator of transcription 3 (STAT3, UniProt P40763). Signal transducer and transcription activator that mediates cellular responses to interleukins, KITLG/SCF and other growth factors. May mediate cellular responses to activated FGFR1, FGFR2, FGFR3 and FGFR4. Binds to the interleukin-6 (IL-6)-responsive elements identified in the promoters of various acute-phase protein genes. Activated by IL31 through IL31RA. Cytoplasmic STAT3 represses macroautophagy by inhibiting EIF2AK2/PKR activity. Plays an important role in host defense in methicillin-resistant S.aureus lung infection by regulating the expression of the antimicrobial lectin REG3G (By similarity).

Enzyme or complex: STAT3-NLK-MAP3K7 complex